EC 2.3.1.5: arylamine N-acetyltransferase (BRENDA) (part 6 of 10)
Reaction: acetyl-CoA + an arylamine = CoA + an N-acetylarylamine

Sikora, A.L.; Frankel, B.A.; Blanchard, J.S. Kinetic and chemical mechanism of arylamine N-acetyltransferase from Mycobacterium tuberculosis (2008), Biochemistry, 47, 10781-10789.
Organisms: Mycobacterium tuberculosis
Reaction and mechanism: acetyl-CoA + an arylamine = CoA + an N-acetylarylamine (steady-state kinetic analysis of TBNAT reveals that the enzyme catalyzes the reaction via a bi-bi ping-pong kinetic mechanism: enzyme initially reacts with AcCoA to generate the first product, CoA, and the acetyl-enzyme intermediate (E-Ac). The amine binds and reacts with E-Ac to generate the second product, acetylated amine, and regenerate the free enzyme. The pH dependence of the kinetic parameters reveals that one enzyme group must be deprotonated for optimal catalytic activity and that two amino acid residues at the active site of the free enzyme are involved in binding and/or catalysis. Solvent kinetic isotope effects suggest that proton transfer steps are not rate-limiting in the overall reaction for substituted aniline substrates but become rate-limiting when poor hydrazide substrates are used)
Substrates and products: acetyl-CoA + 2-amino-4-chlorophenol -> CoA + N-(5-chloro-2-hydroxyphenyl)acetamide; acetyl-CoA + 2-amino-4-chlorophenol -> CoA + N-acetyl-2-amino-4-chlorophenol; acetyl-CoA + 2-amino-4-methylphenol -> CoA + N-(2-hydroxy-5-methylphenyl)acetamide; acetyl-CoA + 2-amino-4-methylphenol -> CoA + N-acetyl-2-amino-4-methylphenol; acetyl-CoA + 2-aminophenol -> CoA + N-(2-hydroxyphenyl)acetamide; acetyl-CoA + 2-aminophenol -> CoA + N-acetyl-2-aminophenol; acetyl-CoA + 3-amino-4-hydroxybenzoic acid -> CoA + 3-(acetylamino)-4-hydroxybenzoic acid; acetyl-CoA + 3-amino-4-hydroxybenzoic acid -> CoA + N-acetyl-3-amino-4-hydroxybenzoic acid; acetyl-CoA + 4-amino-3-hydroxybenzoic acid -> CoA + 4-(acetylamino)-3-hydroxybenzoic acid; acetyl-CoA + 4-amino-3-hydroxybenzoic acid -> CoA + N-acetyl-4-amino-3-hydroxybenzoic acid; acetyl-CoA + 4-chloroaniline -> CoA + N-acetyl-4-chloroaniline; acetyl-CoA + 4-chloroaniline -> CoA + N-(4-chlorophenyl)acetamide; acetyl-CoA + 4-fluoroaniline -> CoA + N-(4-fluorophenyl)acetamide; acetyl-CoA + 4-fluoroaniline -> CoA + N-acetyl-4-fluoroaniline; acetyl-CoA + 4-hydroxybenzhydrazide -> CoA + N'-acetyl-4-hydroxybenzohydrazide; acetyl-CoA + 4-hydroxybenzhydrazide -> CoA + N-acetyl-4-hydroxybenzhydrazide; acetyl-CoA + 4-methylaniline -> CoA + N-acetyl-4-methylaniline; acetyl-CoA + 4-methylaniline -> CoA + N-(4-methylphenyl)acetamide; acetyl-CoA + aniline -> CoA + N-acetyl-aniline; acetyl-CoA + aniline -> CoA + N-phenylacetamide; acetyl-CoA + anisidine -> CoA + N-acetyl-anisidine; acetyl-CoA + anisidine -> CoA + N-(4-methoxyphenyl)acetamide; acetyl-CoA + benzoic acid hydrazide -> CoA + N'-acetylbenzohydrazide; acetyl-CoA + benzoic acid hydrazide -> CoA + N-acetyl-benzoic acid hydrazide; acetyl-CoA + hydralazine -> CoA + N'-phthalazin-1-ylacetohydrazide; acetyl-CoA + hydralazine -> CoA + N-acetyl-hydralazine; acetyl-CoA + isoniazid -> CoA + N-acetyl-isoniazid; acetyl-CoA + isoniazid -> CoA + N'-acetylpyridine-4-carbohydrazide; acetyl-CoA + nicotinic acid hydrazide -> CoA + N'-acetylpyridine-3-carbohydrazide; acetyl-CoA + nicotinic acid hydrazide -> CoA + N-acetyl-nicotinic acid hydrazide; acetyl-CoA + p-aminobenzoic acid -> CoA + N-acetyl-p-aminobenzoic acid; acetyl-CoA + p-aminobenzoic acid -> CoA + 4-(acetylamino)benzoic acid; acetyl-CoA + sulfamethoxazole -> CoA + N-[4-[(5-methylisoxazol-3-yl)sulfamoyl]phenyl]acetamide; results confirm that substituted anilines are excellent substrates and that TBNAT is ineffective in hydrazide N-acetylation
Cofactors: acetyl-CoA
Inhibitors (-): iodoacetamide (incubation of TBNAT with iodoacetamide results in a time-dependentloss of enzymatic activity)
KM: 0.32 mM for 3-Amino-4-hydroxybenzoic acid; 0.61 mM for hydralazine; 0.9 mM for 4-amino-3-hydroxybenzoic acid; 1.9 mM for 2-amino-4-chlorophenol; 2-3 mM for aniline; 3.06 mM for 2-amino-4-methylphenol; 5 mM for p-Aminobenzoic acid; 5.79 mM for 2-Aminophenol; 6 mM for 4-chloroaniline; 11 mM for 4-methylaniline; 14 mM for anisidine; 14 mM for nicotinic acid hydrazide; 14 mM for benzoic acid hydrazide; 20 mM for 4-hydroxybenzhydrazide; 51 mM for 4-fluoroaniline; 102 mM for isoniazid
kcat: 0.2 s-1 for 4-chloroaniline; 0.28 s-1 for aniline; 0.6 s-1 for nicotinic acid hydrazide; 0.7 s-1 for p-Aminobenzoic acid; 0.8 s-1 for 4-methylaniline; 0.9 s-1 for 4-fluoroaniline; 1.9 s-1 for benzoic acid hydrazide; 2.9 s-1 for anisidine; 4.9 s-1 for isoniazid; 10.9 s-1 for 4-hydroxybenzhydrazide; 21 s-1 for 2-amino-4-chlorophenol; 44 s-1 for hydralazine; 51 s-1 for 2-Aminophenol; 66 s-1 for 4-amino-3-hydroxybenzoic acid; 70 s-1 for 2-amino-4-methylphenol; 94 s-1 for 3-Amino-4-hydroxybenzoic acid
Localisation: cytosol
Molecular weight: 30000 Da (SDS-PAGE); 30000 Da (determined by SDS-PAGE)
pH optimum: 7.7 (assay at); 7.7 (activity assay)
Temperature optimum: 25 °C (assay at); 25 °C (activity assay)
Storage: -20°C, 50% glycerol
Cloning: expressed in Escherichia coli as a His-tagged fusion protein; into the pET28a+ vector for expression in Escherichia coli BL21DE3 cells
Purification: using a Ni-NTA and a Superdex S-75 column; using Ni-NTA chromatography. Approximately 2.7 mg of purified enzyme is obtained per liter of culture
Application: medicine (TBNAT remains a potential drug target for the treatment of tuberculosis)
Names used: arylamine N-acetyltransferase; NAT; TBNAT

Wakefield, L.; Cornish, V.; Long, H.; Kawamura, A.; Zhang, X.; Hein, D.W.; Sim, E. Mouse arylamine N-acetyltransferase 2 (Nat2) expression during embryogenesis: a potential marker for the developing neuroendocrine system (2008), Biomarkers, 13, 106-118.
Organisms: Mus musculus
Substrates and products: acetyl-CoA + 4-aminobenzoic acid -> CoA + N-acetyl-4-aminobenzoic acid
Source tissue: adrenal gland; adrenal gland (NAT2 expression detected in adult mice); adult; embryo; embryo (in mouse embryos of transgenic mice bearing a lacZ transgene expression of NAT2 is detected in ensory epithelia, epithelial placodes giving rise to visceral sensory neurons, the developing pituitary gland, sympathetic chain and urogenital ridge. Nat2 is active in these tissues); embryo (in mouse embryos of transgenic mice bearing a lacZ transgene expression of NAT2 is detected in sensory epithelia, epithelial placodes giving rise to visceral sensory neurons, the developing pituitary gland, sympathetic chain and urogenital ridge. Nat2 is active in these tissues); epithelium (sensory epithelia); heart; heart (NAT2 expression detected in adult mice); liver; neuroendocrine cell (developing neuroendocrine system); oviduct; oviduct (NAT2 expression detected in adult mice); pituitary gland; sympathetic chain; urogenital ridge
Molecular weight: 32000 Da (SDS-PAGE); 32000 Da (determined by SDS-PAGE and Western Blot analysis)
Purification: proteins are purified from tissue homogenates
Application: medicine (altered expression of the human orthologue in breast tumours, in which there is endocrine signalling, suggests that human NAT1 should be considered as a potential biomarker for neuroendocrine tissues and tumours)
Names used: arylamine N-acetyltransferase 2; NAT2

Liu, L.; Von Vett, A.; Zhang, N.; Walters, K.J.; Wagner, C.R.; Hanna, P.E. Arylamine N-acetyltransferases: characterization of the substrate specificities and molecular interactions of environmental arylamines with human NAT1 and NAT2 (2007), Chem. Res. Toxicol., 20, 1300-1308.
Organisms: Homo sapiens
Substrates and products: acetyl-CoA + 2,3-dimethylaniline -> CoA + N-acetyl-2,3-dimethylaniline; acetyl-CoA + 2,4-dimethylaniline -> CoA + N-acetyl-2,4-dimethylaniline; acetyl-CoA + 2,5-dimethylaniline -> CoA + N-acetyl-2,5-dimethylaniline; acetyl-CoA + 2-aminofluorene -> CoA + N-acetyl-2-aminofluorene; acetyl-CoA + 2-ethylaniline -> CoA + N-acetyl-2-ethylaniline; acetyl-CoA + 2-methylaniline -> CoA + N-acetyl-2-methylaniline; acetyl-CoA + 3,4-dimethylaniline -> CoA + N-acetyl-3,4-dimethylaniline; acetyl-CoA + 3,5-dimethylaniline -> CoA + N-acetyl-3,5-dimethylaniline; acetyl-CoA + 3-ethylaniline -> CoA + N-acetyl-3-ethylaniline; acetyl-CoA + 4-aminobiphenyl -> CoA + N-acetyl-4-aminobiphenyl; acetyl-CoA + 4-ethylaniline -> CoA + N-acetyl-4-ethylaniline; acetyl-CoA + 4-methylaniline -> CoA + N-acetyl-4-methylaniline; acetyl-CoA + aniline -> CoA + N-acetyl-aniline; acetyl-CoA + p-aminobenzoic acid -> CoA + N-acetyl-4-aminobenzoic acid; acetyl-CoA + p-aminosalicylic acid -> CoA + N-acetyl-4-aminosalicylic acid; acetyl-CoA + sulfamethazine -> CoA + N-acetyl-sulfamethazine
Cofactors: acetyl-CoA
KM: 0.059 mM for p-Aminosalicylic acid; 0.084 mM for p-Aminobenzoic acid; 0.109 mM for 2-Aminofluorene; 0.191 mM for 4-aminobiphenyl; 0.205 mM for 4-ethylaniline; 0.28 mM for 3,5-dimethylaniline; 0.286 mM for 2-Aminofluorene; 0.352 mM for 3,4-dimethylaniline; 0.483 mM for 4-methylaniline; 0.486 mM for 4-aminobiphenyl; 0.576 mM for 3-ethylaniline; 0.688 mM for 3,4-dimethylaniline; 0.742 mM for 3,5-dimethylaniline; 1.11 mM for 2,3-dimethylaniline; 1.32 mM for 3-ethylaniline; 2.06 mM for 2,4-dimethylaniline; 2.11 mM for 2-ethylaniline; 2.32 mM for 2-methylaniline; 2.49 mM for aniline; 3.12 mM for 2,5-dimethylaniline; 3.27 mM for 4-ethylaniline; 5.03 mM for 2,4-dimethylaniline; 5.39 mM for sulfamethazine; 5.39 mM for p-Aminosalicylic acid; 5.53 mM for 2,3-dimethylaniline; 6.73 mM for 2,5-dimethylaniline; 7.18 mM for 2-methylaniline; 112 mM for aniline; 118 mM for 4-methylaniline; 152 mM for p-Aminobenzoic acid
kcat: 5.7 s-1 for 2,5-dimethylaniline; 12 s-1 for 2-methylaniline; 27 s-1 for p-Aminosalicylic acid; 27 s-1 for 2,3-dimethylaniline; 38 s-1 for p-Aminobenzoic acid; 61 s-1 for 2-ethylaniline; 67 s-1 for 2,4-dimethylaniline; 111 s-1 for 2-methylaniline; 243 s-1 for 4-aminobiphenyl; 256 s-1 for 4-aminobiphenyl; 256 s-1 for 2,3-dimethylaniline; 281 s-1 for aniline; 298 s-1 for p-Aminobenzoic acid; 303 s-1 for 4-methylaniline; 308 s-1 for 3,5-dimethylaniline; 310 s-1 for 3-ethylaniline; 313 s-1 for 2,5-dimethylaniline; 387 s-1 for sulfamethazine; 430 s-1 for 4-ethylaniline; 449 s-1 for 2-Aminofluorene; 461 s-1 for 3,4-dimethylaniline; 591 s-1 for p-Aminosalicylic acid; 661 s-1 for 2,4-dimethylaniline; 700 s-1 for 4-ethylaniline; 711 s-1 for aniline; 759 s-1 for 2-Aminofluorene; 800 s-1 for 3,4-dimethylaniline; 1220 s-1 for 3,5-dimethylaniline; 1600 s-1 for 4-methylaniline; 1960 s-1 for 3-ethylaniline
Molecular weight: 33000 Da (SDS-PAGE); 33840 Da (mass spectrometry)
pH optimum: 7 (assay at)
Temperature optimum: 37 °C (assay at)
Cloning: human wild-type NAT2 is overexpressed as a dihydrofolate reductase fusion protein containing a TEV protease-sensitive linker
Purification: by using chromatographic purification. Yield: 2.8 mg of homogeneous NAT2 from 2 L of cell culture
Names used: arylamine N-acetyltransferase 1; NAT1

Liu, L.; Wagner, C.R.; Hanna, P.E. Human Arylamine N-Acetyltransferase 1: In Vitro and Intracellular Inactivation by Nitrosoarene Metabolites of Toxic and Carcinogenic Arylamines (2008), Chem. Res. Toxicol., 21, 2005-2016.
Organisms: Homo sapiens
Substrates and products: acetyl-CoA + 2-aminobenzoic acid -> CoA + N-acetyl-2-aminobenzoic acid; acetyl-CoA + p-aminosalicylic acid -> CoA + N-acetyl-4-aminosalicylic acid
Cofactors: acetyl-CoA
Inhibitors (-): 2-nitrosofluorene (potent inactivator, incubation with 2-nitrosofluorene causes 91% inactivation. In the presence of a 500fold excess of glutathione (0.5 mM), inhibition is reduced to 28%); 2-nitrosotoluene (less potent inactivator of NAT1, NAT1 with 2-nitrosotoluene causes 46% inhibition of the enzyme, whereas the presence of AcCoA lowers the extent of inhibition to 5%); 4-nitrosobenzene (less potent inactivator of NAT1, NAT1 with nitrosobenzene causes 59% inhibition of the enzyme, whereas the presence of AcCoA lowers the extent of inhibition to 13%); 4-nitrosobiphenyl (potent inactivator, incubation with 4-nitrosobiphenyl causes 71% inactivation. In the presence of a 500fold excess of glutathione (0.5 mM), inhibition is reduced to 35%); nitrosobenzene
Ki: 0.00067 mM for 4-nitrosobiphenyl; 0.00067 mM for 4-nitrosobiphenyl (recombinant NAT1); 0.54 mM for 4-nitrosobenzene; 0.54 mM for nitrosobenzene (recombinant NAT1)
IC50: 0.00004 mM for 2-nitrosofluorene; 0.00004 mM for 2-nitrosofluorene (HeLa cell NAT1); 0.00006 mM for 4-nitrosobiphenyl; 0.00006 mM for 4-nitrosobiphenyl (HeLa cell NAT1); 0.091 mM for 2-nitrosotoluene; 0.091 mM for 2-nitrosotoluene (HeLa cell NAT1); 0.237 mM for 4-nitrosobenzene; 0.237 mM for nitrosobenzene (HeLa cell NAT1)
Specific activity: 0.00161 µmol/min/mg (HeLa cell + N-acetyl-L-cysteine + 4-nitrosobiphenyl); 0.00172 µmol/min/mg (HeLa cell + 4-nitrosobiphenyl); 0.00408 µmol/min/mg (in HeLa cells, substrate: p-aminosalicylic acid); 0.0044 µmol/min/mg (in HeLa cells, substrate: p-aminobenzoic acid); 0.00454 µmol/min/mg (HeLa cell + N-acetyl-L-cysteine); 0.00466 µmol/min/mg (HeLa cell); 0.237 µmol/min/mg (recombinant NAT1, substrate: p-aminobenzoic acid); 0.337 µmol/min/mg (recombinant NAT1, substrate: p-aminosalicylic acid)
Localisation: cytosol
Source tissue: HeLa cell
Molecular weight: 35000 Da (HeLa cell NAT1, determined by SDS-PAGE and Western blot analysis); 37000 Da (recombinant NAT1, determined by SDS-PAGE and Western blot analysis)
pH optimum: 7.4 (assay at)
Temperature optimum: 37 °C (assay at)
Cloning: NAT1 is recombinantly expressed
Names used: arylamine N-acetyltransferase; arylamine N-acetyltransferase 1; NAT1

Grant, D.M. Structures of human arylamine N-acetyltransferases (2008), Curr. Drug Metab., 9, 465-470.
Organisms: Homo sapiens, Mesocricetus auratus
Reaction and mechanism: acetyl-CoA + an arylamine = CoA + an N-acetylarylamine (it is shown that the formation of a thiolate-imidazolium ion pair by Cys68 and His107 is involved in the catylytic mechanism. Asp122 is required for optimal catalysis and structural stability. Enzyme deacetylation step proceeds via nucleophilic attack for acceptor amines with pKa values less than 5.5 and by deprotonation of a tetrahedral intermediate for amines with pKa values greater than 5.5) [Mesocricetus auratus]
Substrates and products: acetyl-CoA + p-aminobenzoic acid -> CoA + N-acetyl-4-aminobenzoic acid [Homo sapiens]; acetyl-CoA + sulfamethazine -> CoA + N-acetyl-sulfamethazine [Homo sapiens]
Cofactors: acetyl-CoA [Homo sapiens, Mesocricetus auratus]
KM: NAT1 shows much higher affinity for p-amino benzoic acid than for sulfamethazine while NAT2 shows the opposite selectivity [Homo sapiens]; 0.01 mM for p-Aminobenzoic acid (at fixed concentration of 0.1 mM acetyl-CoA) [Homo sapiens]; 0.02 mM for sulfamethazine (mutant F125S) [Homo sapiens]; 0.12 mM for sulfamethazine (at fixed concentration of 0.1 mM acetyl-CoA) [Homo sapiens]; 1.2 mM for sulfamethazine (at fixed concentration of 0.1 mM acetyl-CoA) [Homo sapiens]; 2.9 mM for p-Aminobenzoic acid (at fixed concentration of 0.1 mM acetyl-CoA) [Homo sapiens]
Variants: C68G (the sulfhydryl-group of a single cysteine residue participates in the mechanism of acetyl transfer from acetyl CoA to acceptor amine substrate via a two step, substituted-enzyme (ping pong, bi bi) reaction mechanism: Site-directed mutagenesis studies using recombinant human NAT2 shows that only Cys with Gly at position 68 completely abolishes catalytic function, establishing Cys68 as the key sulfhydryl-containing residue in the catalytic mechanism) [Homo sapiens]; F125S (mutant produces a 220fold increased affinity for the NAT2-selective substrate sulfamethazine, Km (sulfamethazine): 0.02 mM) [Homo sapiens]; chimera production and site-directed mutagenesis identified amino acids 123, 125 and 127 that contribute significantly toward NAT1 and NAT2 substrate and kintic selectivity. Human NAT2 possesses a Ser residue at each of these three positions whereas NAT1 has Phe125, Arg127 and Tyr129 [Homo sapiens]; chimera production and site-directed mutagenesis identified amino acids 125, 127 and 129 that contribute significantly toward NAT1 and NAT2 substrate and kintic selectivity. Human NAT2 possesses a Ser residue at each of these three positions whereas NAT1 has Phe125, Arg127 and Tyr129 [Homo sapiens]; human NAT1 and NAT2 are each 290 amino acids in length. They share 81% amino acid sequence identity, and only 28 of the 55 amino acid differences between the two proteins are non-conservative [Homo sapiens]; R127S (mutant shows a 42fold decreased affinity for the NAT1-selective substrate p-aminobenzoic acid) [Homo sapiens]; S125F/S127R/S129Y (mutation of all three Ser residues 125, 127 and 129 to those normally present in NAT1 is required to produce the low affinity for sulfamethazine approximating that of native NAT1) [Homo sapiens]
Names used: arylamine N-acetyltransferase 1 [Homo sapiens]; arylamine N-acetyltransferase 2 [Homo sapiens, Mesocricetus auratus]; NAT1 [Homo sapiens]; NAT2 [Homo sapiens, Mesocricetus auratus]

Sim, E.; Sandy, J.; Evangelopoulos, D.; Fullam, E.; Bhakta, S.; Westwood, I.; Krylova, A.; Lack, N.; Noble, M. Arylamine N-acetyltransferases in mycobacteria (2008), Curr. Drug Metab., 9, 510-519.
Organisms: Homo sapiens, Mycobacterium avium, Mycobacterium marinum, Mycobacterium sp. JLS, Mycobacterium sp. KMS, Mycobacterium sp. MCS, Mycobacterium tuberculosis variant bovis BCG, Mycobacterium tuberculosis, Mycobacterium tuberculosis variant bovis, Mycobacterium ulcerans, Mycobacterium ulcerans Agy99, Mycolicibacterium gilvum, Mycolicibacterium gilvum PYR-GCK, Mycolicibacterium smegmatis, Mycolicibacterium vanbaalenii, Mycolicibacterium vanbaalenii PYR-1, Rhodococcus, Rhodococcus RHA1
Protein: NAT2 (P11245) [Homo sapiens]; K-10, str. 104 [Mycobacterium avium]; CDC1551, Haarlem, F11, C, H73Rv [Mycobacterium tuberculosis]; BCG Pasteur, AF2122/97 [Mycobacterium tuberculosis variant bovis]; Agy99 [Mycobacterium ulcerans, Mycobacterium ulcerans Agy99]; PYR-GCK [Mycolicibacterium gilvum, Mycolicibacterium gilvum PYR-GCK]; nat (O86309) (nat (O86309): mc2 155) [Mycolicibacterium smegmatis]; PYR-1 [Mycolicibacterium vanbaalenii, Mycolicibacterium vanbaalenii PYR-1]; RHA1 [Rhodococcus, Rhodococcus RHA1]
Natural substrates and products: acetyl-CoA + isoniazid -> CoA + N-acetylisoniazid [Mycolicibacterium smegmatis]
Substrates and products: acetyl-CoA + isoniazid -> ? (inactivation of the anti-tubercular drug isoniazid by acetyltransfer) [Homo sapiens]
Variants: G207R (mutation found in clinically isolated strains of Mycobacterium tuberculosis, resulting in a NAT enzyme with very poor activity) [Mycobacterium tuberculosis]; deletion of the NAT gene results in an increased sensitivity to isoniazid by up to 3fold. Furthermore, growth of NAT deleted strains is delayed, organisms become more susceptible to antibiotics such as gentamycin and the characteristic mycobacterial cell wall lipid components are not present [Mycolicibacterium smegmatis]; deletion of the NAT gene results in an increased sensitivity to isoniazid by up to 3fold. Furthermore, growth of NAT deleted strains is delayed, organisms become more susceptible to antibiotics such as gentamycin and the characteristic mycobacterial cell wall lipid components are not present. NAT gene is essential for survival of Mycobacterium bovis within macrophage [Mycobacterium tuberculosis variant bovis]; overexpression in Mycobacterium bovis results in a decreased susceptibility to isoniazid in the slow growing mycobacterium [Mycolicibacterium smegmatis]
Crystal structure: Mycobacterium smegmatis and Mycobacterium marinum [Mycobacterium marinum, Mycolicibacterium smegmatis]
Names used: arylamine N-acetyltransferase [Mycobacterium avium, Mycobacterium tuberculosis, Mycobacterium tuberculosis variant bovis, Rhodococcus, Mycobacterium marinum, Mycolicibacterium vanbaalenii, Homo sapiens, Mycobacterium ulcerans, Mycobacterium sp. MCS, Mycobacterium sp. KMS, Mycobacterium sp. JLS, Mycolicibacterium gilvum, Mycobacterium tuberculosis variant bovis BCG, Mycolicibacterium smegmatis]; NAT [Mycobacterium avium, Mycobacterium tuberculosis, Mycobacterium tuberculosis variant bovis, Rhodococcus, Mycobacterium marinum, Mycolicibacterium vanbaalenii, Homo sapiens, Mycobacterium ulcerans, Mycobacterium sp. MCS, Mycobacterium sp. KMS, Mycobacterium sp. JLS, Mycolicibacterium gilvum, Mycolicibacterium smegmatis]; NAT2 [Mycobacterium tuberculosis, Mycobacterium marinum, Homo sapiens, Mycobacterium tuberculosis variant bovis BCG, Mycolicibacterium smegmatis]

Makarova, S.I. Human N-acetyltransferases and drug-induced hepatotoxicity (2008), Curr. Drug Metab., 9, 538-545.
Organisms: Homo sapiens
Substrates and products: acetyl-CoA + 8-aminoisoindolo (1,2-b)quinazolin-12(10H)-one -> ? (batricylin, an antitumor agent, is shown to be a substrate for NAT2); acetyl-CoA + isoniazid -> CoA + N-acetyl-isoniazid
Inhibitors (-): 1-butoxy-2-methylbenzene; 2-butoxyphenol; acetoaminophen; beta-methylesculetin (inhibits NAT2 but not NAT1); caffeic acid (inhibits NAT1 but not NAT2); curcumin (inhibits NAT2 but not NAT1); ellagic acid; ferulic acid (inhibits NAT1 but not NAT2); gallic acid (inhibits NAT1 but not NAT2); glycyrrhizic acid; H2O2 (NAT1 is reversibly inactivated by physiological aoncentrations of hydrogen peroxide. Inactivation of NAT1 is fully reversed by physiological concentrations of GSH); Ibuprofen; kaempferol (inhibits NAT1 and NAT2); Ketoprofen (competitive inhibitor of NAT enzymes); luteolin; inhibition profile by polyphenol compounds is different between NAT1 and NAT2. The small polyphenol of cinnamic acid derivates shows some inhibitory activity toward NAT1 , but it has very low activity toward NAT2; paclitaxel (inhibits NAT1 and NAT2); quercetin (inhibits NAT1 and NAT2); vitamin C
KM: 0.366 mM for isoniazid (in vitro result for allele NAT2*7); 0.374 mM for isoniazid (in vitro result for allele NAT2*4)
Specific activity: NAT1 activity is highly regulated by oxidative stress. NAT1 activity is highly sensitive to reactive oxygen or nitrogen species an is reversibly inactivated by H2O2
Source tissue: breast cancer cell (NAT1 is overexpressed in estrogen receptor-positive breast cancer); embryo (NAT activity is detected in human embryos from first prenatal trimester); liver (NAT activity is found in liver during all life); prostate cancer cell (androgen-dependent expression of NAT1 is demonstrated)
Variants: alleles NAT2*7 in patients indicate slow acetylators the ratio acetyl-INH/INH is 0.93-1.19 opposite 7.4 in patients with NAT2*4/NAT2*4 genotype, but in vitro similar kinetc parameters in NAT2*4 and NAT2*7 for INH are shown (Km (INH): 0.374 nM for NAT2*4 and 0.366 for NAT2*7)
Application: medicine (HIV-infection in human decreases NAT2 activity but not NAT1); medicine (NAT is involved in drug induced liver injury. NAT metabolizes drugs causing liver damages: acetylsalicylic acid, dapsone, dihydralazine, isoniazid, p-aminosalicylic acid, procainomide, sulfasalazine, sulfanamide, mesalamine, maprotiline, flutamide); medicine (NAT2 exerts the effects of drug combinations: NAT2 polymorphisms modify the doxycyline-rifampin interaction that occurs in individuals treated simulataneously with these drugs, that cause an inverse correlation between doxycycline rifampin plasma levels. Among individuals classified as rapid acetylators rifampin plasma levels are greater whereas doxycycline levels are lower, as compared to slow acetylators); medicine (tobacco smoking is shown to change the risk significance of individual alleles NAT2 to predisposition to multifactor diseases)
Names used: arylamine N-acetyltransferase 1; arylamine N-acetyltransferase 2; NAT1; NAT2

Sim, E.; Walters, K.; Boukouvala, S. Arylamine N-acetyltransferases: from structure to function (2008), Drug Metab. Rev., 40, 479-510.
Organisms: Homo sapiens
Protein: NAT2 (P11245)
Variants: A434C (single nucleotide polymorphism (SNP) found in human, resulting in a decreased activity of enzyme); A752T (single nucleotide polymorphism (SNP) found in human, resulting in a decreased activity of enzyme); A803G (single nucleotide polymorphism (SNP) found in human, resulting in a decreased activity of enzyme); C190T (single nucleotide polymorphism (SNP) found in human, resulting in a decreased activity of enzyme); C559T (single nucleotide polymorphism (SNP) found in human, resulting in a decreased activity of enzyme); C97T (single nucleotide polymorphism (SNP) found in human, resulting in a decreased activity of enzyme); G191A (single nucleotide polymorphism (SNP) found in human, resulting in a decreased activity of enzyme); G364A (single nucleotide polymorphism (SNP) found in human, resulting in a decreased activity of enzyme); G499A (single nucleotide polymorphism (SNP) found in human, resulting in a decreased activity of enzyme); G560A (single nucleotide polymorphism (SNP) found in human, resulting in a decreased activity of enzyme); G590A (single nucleotide polymorphism (SNP) found in human, resulting in a decreased activity of enzyme); G857A (single nucleotide polymorphism (SNP) found in human, resulting in a decreased activity of enzyme); T341C (single nucleotide polymorphism (SNP) found in human, resulting in a decreased activity of enzyme)
Names used: arylamine N-acetyltransferase 1; arylamine N-acetyltransferase 2; NAT1; NAT2

Kubota, R.; Ohno, M.; Hasunuma, T.; Iijima, H.; Azuma, J. Dose-escalation study of isoniazid in healthy volunteers with the rapid acetylator genotype of arylamine N-acetyltransferase 2 (2007), Eur. J. Clin. Pharmacol., 63, 927-933.
Organisms: Homo sapiens
Substrates and products: acetyl-CoA + isoniazid -> ?
Variants: C190T (NAT2 single nucleotide polymorphism); C481T (NAT2 single nucleotide polymorphism); G191A (NAT2 single nucleotide polymorphism); G590A (NAT2 single nucleotide polymorphism); G857A (NAT2 single nucleotide polymorphism); T341C (NAT2 single nucleotide polymorphism)
Application: medicine (the internationally recommended dosage of isoniazid for patients with two active NAT2 alleles in order to achieve appropriate antituberculous efficiency should be increased); medicine (to estimate an optimal dosage for isoniazid (INH) RA-type patients (patients with two active NAT2 alleles due to genetic polymorphisms) a dose escalation study in healthy male volunteers is conducted carrying mutation NAT2*4/*4. In RA-type subjects, the pharmacokinetic parameters appear to lack linearity with the increased dose of isoniazid. It is proposed that the proper daily dose for RA-type patients is 1.5times higher than that currently recommended)
Names used: arylamine N-acetyltransferase 2; NAT2

Possuelo, L.G.; Castelan, J.A.; de Brito, T.C.; Ribeiro, A.W.; Cafrune, P.I.; Picon, P.D.; Santos, A.R.; Teixeira, R.L.; Gregianini, T.S.; Hutz, M.H.; Rossetti, M.L.; Zaha, A. Association of slow N-acetyltransferase 2 profile and anti-TB drug-induced hepatotoxicity in patients from Southern Brazil (2008), Eur. J. Clin. Pharmacol., 64, 673-681.
Organisms: Homo sapiens
Protein: NAT2 (P11245)
Application: medicine (present study examines an association of slow N-acetyltransferase 2 profile caused by classical N-acetylation polymorphism and anti-tuberculosis drug-induced hepatotoxicity in patients from Southern Brazil. 254 Brazilian tuberculosis patients using isoniazid (INH), rifampicin (RMP), and pirazinamide (PZA) are tested in a prospective cohort study. Results demonstrate that HIV-positive patients that have the slow acetylation profile are significantly associated with a higher risk of developing hepatotoxicity due to anti-tuberculosis drugs)
Names used: arylamine N-acetyltransferase 2; NAT2

Sim, E.; Westwood, I.; Fullam, E. Arylamine N-acetyltransferases (2007), Expert. Opin. Drug Metab. Toxicol., 3, 169-184.
Organisms: Canis lupus familiaris, Homo sapiens, Mesocricetus auratus, Mus musculus, Mus spretus, Mycobacterium tuberculosis variant bovis
Protein: no activity in Canis lupus familiaris [Canis lupus familiaris]; NAT gene is essential for survival of Mycobacterium bovis [Mycobacterium tuberculosis variant bovis]
Substrates and products: acetyl-CoA + p-aminobenzoic acid -> CoA + N-acetyl-p-aminobenzoic acid [Mus musculus]; acetyl-CoA + p-aminobenzoylglutamate -> CoA + N-[(4-acetylamino)]benzoyl-L-glutamate [Mus musculus, Homo sapiens]
Inhibitors (-): hydrogen peroxide (inhibition is caused by oxidation at the active site cysteine) [Homo sapiens]; peroxynitrite (inhibition is caused by oxidation at the active site cysteine) [Homo sapiens]
Specific activity: low enzymatic activity as a recombinant protein [Mus musculus]
Localisation: cytosol [Mesocricetus auratus]
Source tissue: blastocyst [Homo sapiens]; cerebellar Purkinje cell [Homo sapiens]; erythrocyte [Homo sapiens]; lymphocyte [Homo sapiens]; NAT1 and NAT2 expression differ during development [Homo sapiens]; neural tube [Homo sapiens]; placenta (expressed in placenta during the first trimester of embryonic development) [Homo sapiens]; spleen (transcript only detected in spleen) [Mus musculus]
Variants: E26D/L82M (in Mus spretus mice, slow acetylation is associated with an unstable Nat2 protein in which there are two amino acid changes Glu26Asp and Leu82Met) [Mus spretus]; effect of deleting NAT gene: slows growth, increases sensitivity to isoniazid, changes colony morphology, reduces the thickness of the cell wall of individual cells, decreases mycolic acid and complex lipids but not phosholipids, leads to intracellular killing of Mycobacterium bovis in macrophages [Mycobacterium tuberculosis variant bovis]; Nat1 knockout mice do not show an obvious phenotype, apart from the expected reduction in arylamine metabolism [Mus musculus]; Nat2 knockout mice do not show an obvious phenotype, apart from the expected reduction in arylamine metabolism. From analyses following breeding studies it appears that lack of NAT2 affects the sex ratios in offspring such that there is an excess of females among heterozygotes [Mus musculus]; Nat3 knockout mice: lack of Nat3 has no effect in the metabolism of arylamines by mice [Mus musculus]; overexpression of human NAT1 in mice results in serious developmental problems: deevelopmentally deleterious effects are observed in which embryos either do not survive or show malformations with a phenotype in which the tail is kinked, reminiscent of a spina-bifida phenotype [Homo sapiens]; R64W (change from arginine to tryptophane at residue 64 seriously affects protein stability. Mutant is shown to cluster in cytosolic aggresomes and is rapidly ubiquitinylated and degraded) [Mesocricetus auratus]; R64W (SNP resulting in an inactive protein) [Homo sapiens]; R99I (Mus musculus A/J slow acetylating strain harbours a R99I mutation in the Nat2 gene, causing instability and degradation of the mutant protein) [Mus musculus]
Thermal stability: 40-47 °C (NAT enzymes unfold cooperatively with concomitant loss of activity at 40-47°C) [Homo sapiens]
Application: medicine (C1095A SNP outside the NAT1 coding region is associated with increased homocysteine. The C1095A SNP is found most frequently in the NAT1 allele 1*10 and is shown to have increase NAT1 activity or to have no effect. C1095A SNP appears at increased frequency in bladder cancer and Alzheimer's disease) [Homo sapiens]; medicine (epidemiological studies of birth defects indicate that NAT1 polymorphisms are associated with problems of neural tube closure in spina bifida and with cleft lip and palate. Limp formation defects are also associated with NAT1 polymorphism) [Homo sapiens]; medicine (mutant alleles resulting in a decrease in NAT1 activity are found to be protective against spina bifida) [Homo sapiens]
Names used: arylamine N-acetyltransferase [Mycobacterium tuberculosis variant bovis]; arylamine N-acetyltransferase 1 [Mus musculus, Homo sapiens, Mesocricetus auratus, Mus spretus]; NAT [Mycobacterium tuberculosis variant bovis]; NAT1 [Mus musculus, Homo sapiens, Mesocricetus auratus]; NAT2 [Mus musculus, Mus spretus]; NAT2 (equivalent of human NAT1 in terms of tissue distribution, gene organization, C-terminal sequence analysis and substrate specificity) [Mus musculus, Mus spretus]; NAT3 (in mice there are three functional polymorphic NAT genes. NAT3 is highly polymorphic) [Mus musculus]